Reaction: 6 NADH (MNXM10) + 7 acetyl-CoA (MNXM1104266) + 5 FADH2 (MNXM1105762) + 16 H(+) (MNXM1) = (9E)-myristelaidoyl-CoA(4-) (MNXM1103804) + 5 FAD (MNXM1364149) + 6 CoA (MNXM727276) + 6 NAD(+) (MNXM8) + 6 H2O (WATER)
Mass and charge balanced.
Compounds:
- NADH (MNXM10; chebi:57945), C21H27N7O14P2, charge -2, SMILES NC(=O)C1=CN([C@@H]2O[C@H](COP(=O)([O-])OP(=O)([O-])OC[C@H]3O[C@@H](N4C=NC5=C4N=CN=C5N)[C@H](O)[C@@H]3O)[C@@H](O)[C@H]2O)C=CC1
- acetyl-CoA (MNXM1104266; chebi:57288), C23H34N7O17P3S, charge -4, SMILES CC(=O)SCCNC(=O)CCNC(=O)[C@H](O)C(C)(C)COP(=O)([O-])OP(=O)([O-])OC[C@H]1O[C@@H](N2C=NC3=C2N=CN=C3N)[C@H](O)[C@@H]1OP(=O)([O-])[O-]
- FADH2 (MNXM1105762; chebi:58307), C27H33N9O15P2, charge -2, SMILES CC1=CC2=C(C=C1C)N(C[C@H](O)[C@H](O)[C@H](O)COP(=O)([O-])OP(=O)([O-])OC[C@H]1O[C@@H](N3C=NC4=C3N=CN=C4N)[C@H](O)[C@@H]1O)C1=C(N2)C(=O)NC(=O)N1
- H(+) (MNXM1; mnx:PROTON), H, charge 1, SMILES [H+]
- (9E)-myristelaidoyl-CoA(4-) (MNXM1103804; chebi:234365), C35H56N7O17P3S, charge -4, SMILES CCCC/C=C/CCCCCCCC(=O)SCCNC(=O)CCNC(=O)[C@H](O)C(C)(C)COP(=O)([O-])OP(=O)([O-])OC[C@H]1O[C@@H](N2C=NC3=C2N=CN=C3N)[C@H](O)[C@@H]1OP(=O)([O-])[O-]
- FAD (MNXM1364149; chebi:57692), C27H33N9O15P2, charge 0, SMILES CC1=CC2=C(C=C1C)N(C[C@H](O)[C@H](O)[C@H](O)COP(=O)(O)OP(=O)(O)OC[C@H]1O[C@@H](N3C=NC4=C3N=CN=C4N)[C@H](O)[C@@H]1O)C1=NC(=O)NC(=O)C1=N2
- CoA (MNXM727276; chebi:57287), C21H32N7O16P3S, charge -4, SMILES CC(C)(COP(=O)([O-])OP(=O)([O-])OC[C@H]1O[C@@H](N2C=NC3=C2N=CN=C3N)[C@H](O)[C@@H]1OP(=O)([O-])[O-])[C@@H](O)C(=O)NCCC(=O)NCCS
- NAD(+) (MNXM8; chebi:57540), C21H26N7O14P2, charge -1, SMILES NC(=O)C1=CC=C[N+]([C@@H]2O[C@H](COP(=O)([O-])OP(=O)([O-])OC[C@H]3O[C@@H](N4C=NC5=C4N=CN=C5N)[C@H](O)[C@@H]3O)[C@@H](O)[C@H]2O)=C1
- H2O (WATER; mnx:WATER), H2O, charge 0, SMILES [H]O[H]

The same reaction in each source database:
- BiGG: 7 Acetyl-CoA + 5 Flavin adenine dinucleotide reduced + 6 H+ + 6 Nicotinamide adenine dinucleotide - reduced = 6 Coenzyme A + 5 Flavin adenine dinucleotide oxidized + 6 H2O H2O + 6 Nicotinamide adenine dinucleotide + 9E-Tetradecenoyl Coenzyme A
- VMH: 6 Water + 6 Nicotinamide adenine dinucleotide + 6 Coenzyme A + 5 Flavin adenine dinucleotide oxidized + 9E-Tetradecenoyl Coenzyme A => 6 h + 6 Nicotinamide adenine dinucleotide - reduced + 7 Acetyl-CoA + 5 Flavin adenine dinucleotide reduced

Names: Enoyl Coenzyme A Hydratase

Source identifiers: BiGG HMR_3398, VMH HMR_3398
MetaNetX MNXR158684
